TSR3 (Homo sapiens): relations recorded in HumanCyc
Pathway Commons derived these pairs by rule from the database's reactions. Any PMIDs belong to those reactions, and may not test the pair.

TSR3 catalyses a step that follows the step catalysed by MAT1A [PMID 9175157, 10514445, 10644686, 12163696, 27084949]; MAT2A [PMID 9175157, 10514445, 10644686, 12163696, 27084949]; MAT2B [PMID 9175157, 10514445, 10644686, 12163696, 27084949].
TSR3 catalyses a step that precedes the step catalysed by MTAP [PMID 3091600, 6785752, 8687427, 22464254, 27084949].